Regulated entity: FZD5
Type: protein
Organism: Homo sapiens
Identifier: Q13467
Protein name: Frizzled-5

Curated causal relations that act on it:
BAMBI (BMP and activin membrane-bound inhibitor homolog) up-regulates FZD5 by binding.
  Evidence (PMID 2662247; Homo sapiens, lung): These data together suggest that bambi may form a ternary coreceptor complex with fzd5 and lrp6

WNT10B (Protein Wnt-10b) up-regulates FZD5 by binding.
  Evidence (PMID 12055200; Homo sapiens): Inhibition of adipogenesis by wnt10b is likely mediated by wnt receptors, frizzled 1, 2, and/or 5, and co-receptors low density lipoprotein receptor-related proteins 5 and 8

WNT5A (Protein Wnt-5a) up-regulates FZD5 by binding.
  Evidence (PMID 9054360; Homo sapiens): These results identify hfz5 as a receptor for wnt-5a.

hsa-miR-124-5p (microRNA) represses the expression of FZD5 by post transcriptional regulation.
  Evidence (PMID 25861751; Homo sapiens, Caki-2 cell): The current study showed that miR-124 was downregulated in vinblastine- and doxorubicin-resistant renal cancer cells, accompanied by increased levels of FZD5 and P-gp.   Meanwhile, miR-124 targeted FZD5 and abolished its presentation

ZNRF3 (E3 ubiquitin-protein ligase ZNRF3) down-regulates the quantity of FZD5 by ubiquitination.
  Evidence (PMID 22575959; Homo sapiens, HEK-293 cell): Here we show that the cell-surface transmembrane E3 ubiquitin ligase zinc and ring finger 3 (ZNRF3) and its homologue ring finger 43 (RNF43) are negative feedback regulators of Wnt signalling. ZNRF3 is associated with the Wnt receptor complex, and inhibits Wnt signalling by promoting the turnover of frizzled and LRP6.